# PHACTR3 (phosphatase and actin regulator 3)

Organism: Homo sapiens
Source: PhosphoSitePlus regulatory sites

Modified sites with a known effect (1):
- S318 phosphorylation: QGRESKGsPKKRLDV | function: intracellular localization | process: neural plasticity; cytoskeletal reorganization | note: supports axonal elongation | PMID 21487013

Protein type: Protein phosphatase, regulatory subunit
UniProt: Q96KR7
